Drug: Piprozolin (USAN/INN)
KEGG drug D05489
Also called: Probkin (TN)

Properties
  Formula: C14H22N2O3S
  Exact mass: 298.1351
  Mol weight: 298.40

Efficacy
  Choleretic

Classification
  Anatomical Therapeutic Chemical (ATC) classification > A ALIMENTARY TRACT AND METABOLISM > A05 BILE AND LIVER THERAPY > A05A BILE THERAPY > A05AX Other drugs for bile therapy > A05AX01 Piprozolin

Comment
  ATC code: A05AX01

Cross-references
  CAS: 17243-64-0
  PubChem: 47207158
  LigandBox: D05489
  NIKKAJI: J9.090E
